Pathway figure: Annotation of the insulin/TOR network in Apis showing methylated and differentially methylated genes
Paper: DNA methylation dynamics, metabolic fluxes, gene splicing, and alternative phenotypes in honey bees. Sylvain Foret, et al. Proc Natl Acad Sci U S A. 2012 Mar 27;109(13):4968-4973. PMC3324026, F1
Candidate Homo sapiens genes, from OCR of the figure and alias matching: AR, ALK, PTEN, PDK1, MTOR, HIF1A, RICTOR, TSC1, TSC2, RHEB, EIF4B, BRAF

Caption: Annotation of the insulin/TOR network in Apis showing methylated and differentially methylated genes. In those cases in which more than one paralog has been found only one is referred to by the consensus protein name, with the others designated by the GB numbers from the official honey bee gene list (www.beebase.org). The nutrient-independent activation of the PI3K pathway by ALK is highlighted in pink. Gene annotation is shown in Table S3.
